CMP-3-deoxy-D-manno-octulosonate biosynthesis

Organism: Arabidopsis thaliana
Source: AraCyc 15.0

Reactions in order:
1. D-ribulose 5-phosphate => aldehydo-D-arabinose 5-phosphate (EC 5.3.1.13; DARAB5PISOM-RXN)
   enzyme: arabinose-5-phosphate isomerase, encoded by AT3G54690.1; evidence: computational
2. aldehydo-D-arabinose 5-phosphate <=> D-arabinofuranose 5-phosphate (RXN-16804; spontaneous)
3. D-arabinofuranose 5-phosphate + H2O + phosphoenolpyruvate => 3-deoxy-D-manno-octulosonate 8-phosphate + phosphate (EC 2.5.1.55; KDO-8PSYNTH-RXN)
   enzyme: 3-deoxy-8-phosphooctulonate synthase, encoded by kdsA1 (AT1G79500.5); Km aldehydo-D-arabinose 5-phosphate 3.8 µM, phosphoenolpyruvate 3.6 µM; evidence: experimental, PMID 12754267, 15070398. Note: The Kcat for the enzyme is 5.9 s^-1[PMID 15070398].
   enzyme: 3-deoxy-D-manno-octulosonate 8-phosphate synthase, encoded by AT1G79500.1; evidence: computational
   enzyme: 3-deoxy-8-phosphooctulonate synthase, encoded by AT1G16340.4; evidence: computational, PMID 12754267
4. 3-deoxy-D-manno-octulosonate 8-phosphate + H2O => 3-deoxy-α-D-manno-octulosonate + phosphate (EC 3.1.3.45; KDO-8PPHOSPHAT-RXN)
   no enzyme is linked to this step in the database
5. 3-deoxy-α-D-manno-octulosonate + CTP => CMP-3-deoxy-β-D-manno-octulosonate + diphosphate (EC 2.7.7.38; CPM-KDOSYNTH-RXN)
   enzyme: 3-deoxy-D-manno-octulosonate cytidylyltransferase, encoded by AT1G53000.2; evidence: computational

Genes (4): SETH3, AtkdsA1, ATKDSA2, CKS

Identifier: PWY-1269
Synonyms: CMP-Kdo biosynthesis I
Pathway class: CMP-sugar Biosynthesis; CMP-3-deoxy-D-manno-octulosonate Biosynthesis
Linked pathways: CMP-3-deoxy-β-D-manno-octulosonate -> Kdo transfer to lipid IVA I
Evidence: author statement, computational
References: PMID 15070398, 18503041

Summary:
This pathway is almost identical to CMP-KDO biosynthesis II (from D-arabinose 5-phosphate), were it not for the first step (D-arabinose 5-phosphate ← D-ribulose 5-phosphate) which has not been shown to exist in plants yet. The existence of a potential arabinose 5-phosphate isomerase has however been postulated, and a gene sharing sequence homology with the E. coli gene (kdsD) encoding this enzyme has been brought forward [PMID 15070398].
